Organism: Homo sapiens
EC: 1.17.4.1
Location: Nucleus; Cytoplasm
General function: Involved in oxidoreductase activity
Specific function: Plays a pivotal role in cell survival by repairing damaged DNA in a p53/TP53-dependent manner. Supplies deoxyribonucleotides for DNA repair in cells arrested at G1 or G2. Contains an iron-tyrosyl free radical center required for catalysis. Forms an active ribonucleotide reductase (RNR) complex with RRM1 which is expressed both in resting and proliferating cells in response to DNA damage.
Domains: Ribonuc_red_sm (PF00268)

Reactions
2'-deoxyribonucleoside diphosphate + thioredoxin disulfide + Water = ribonucleoside diphosphate + thioredoxin (experimental data)
dADP+Thioredoxin disulfide + Water = Thioredoxin + ADP (experimental data; R02017)
dGDP+Thioredoxin disulfide + Water = Guanosine diphosphate + Thioredoxin (experimental data; R02019)
dCDP+Thioredoxin disulfide + Water = Thioredoxin + CDP (experimental data; R02024)
2'-Deoxyribonucleoside diphosphate + Tryparedoxin disulfide + Water = Ribonucleoside diphosphate + Tryparedoxin (experimental data; R08363)
2'-Deoxyribonucleoside diphosphate + Trypanothione disulfide + Water = Ribonucleoside diphosphate + Trypanothione (experimental data; R08364)

Associated metabolites
ADP; Guanosine diphosphate; dADP; dGDP; CDP; dCDP; dUDP; Uridine 5'-diphosphate; Fe2+; Adenosine triphosphate; Water; Cladribine (PMID 19715446, 17852710, 19576186, 16316309, 9923554); Trypanothione disulfide; Trypanothione

Pathways
Beta Ureidopropionase Deficiency (SMP00172); Dihydropyrimidinase Deficiency (SMP00178); DNA replication (map03030); Gemcitabine Action Pathway (SMP00446); Gemcitabine Metabolism Pathway (SMP00603); Glutathione metabolism (map00480); MNGIE (Mitochondrial Neurogastrointestinal Encephalopathy) (SMP00202); p53 signaling pathway (map04115); Purine metabolism (map00230); Purine metabolism (map00230); Pyrimidine metabolism (map00240); Pyrimidine metabolism (map00240); UMP Synthase Deficiency (Orotic Aciduria) (SMP00219)

Gene Ontology
Biological process: DNA repair; response to oxidative stress; kidney development; negative regulation of apoptotic process; mitochondrial DNA replication; nucleobase-containing small molecule interconversion; deoxyribonucleotide biosynthetic process; deoxyribonucleoside diphosphate metabolic process; deoxyribonucleoside triphosphate metabolic process; renal system process
Cellular component: ribonucleoside-diphosphate reductase complex; mitochondrion; nucleoplasm
Function: ribonucleoside-diphosphate reductase activity; ion binding; oxidoreductase activity, acting on ch or ch2 groups, disulfide as acceptor; oxidoreductase activity, acting on ch or ch2 groups; cation binding; metal ion binding; binding; catalytic activity; transition metal ion binding; oxidoreductase activity
Molecular function: transition metal ion binding; ribonucleoside-diphosphate reductase activity, thioredoxin disulfide as acceptor
Process: nitrogen compound metabolic process; nucleobase, nucleoside, nucleotide and nucleic acid metabolic process; cellular nitrogen compound metabolic process; nucleoside phosphate metabolic process; metabolic process; nucleobase, nucleoside and nucleotide metabolic process; nucleotide metabolic process; oxidation reduction; nucleoside diphosphate metabolic process; deoxyribonucleoside diphosphate metabolic process

References
PMID 14702039, PMID 15489334, PMID 17974005, PMID 12615712, PMID 16376858, PMID 10716435, PMID 11517226, PMID 11719458, PMID 14583450, PMID 19664747, PMID 19728742, PMID 17486094, PMID 18504129

Protein: Ribonucleoside-diphosphate reductase subunit M2 B (gene RRM2B, UniProt Q7LG56, HMDBP07407, locus 8q23.1); also called TP53-inducible ribonucleotide reductase M2 B, p53-inducible ribonucleotide reductase small subunit 2-like protein, p53R2